SDH6 (SGD:S000007605)
Organism: Saccharomyces cerevisiae S288C
Type: Gene Ontology causal activity model

Annotated activities:
- SDH6 acts in mitochondrial respiratory chain complex II assembly [mutant phenotype: PMID 19465911]
- SDH6 has no recorded molecular function [no data found: GO_REF:0000015]
Other statements:
- SDH6 (located in mitochondrion) [high throughput direct assay: PMID 24769239]